ST8SIA4: pathway-derived functional interactions
Reactome functional interaction network. Organism: Homo sapiens.

ST8SIA4 acts on [catalysis] NCAM1.